A drug

## Properties
Formula: C23H31NO3
Exact mass: 369.2304
Mol weight: 369.50

## Efficacy
Contraceptive, Progesterone receptor agonist

## Targets
NR3C3 (PGR)

## Pathways of the targets
Oocyte meiosis (hsa04114)
Progesterone-mediated oocyte maturation (hsa04914)

## Class
Hormonal agent
DG02004  Progesterone
DG01666  Progesterone receptor agonist

Name of this drug: Norgestimate (USP/INN)
KEGG drug D05209

## Classification
Drug groups > Hormonal agent > DG02004  Progesterone
Drug groups > Hormonal agent > DG01666  Progesterone receptor agonist
Target-based classification of drugs > Nuclear receptors > Estrogen like receptors > 3-Ketosteroid receptor > NR3C3 (PGR)

## Comment
Progestin
Component of Prefest (TN)
Product (mixture): D10590<US>

## Cross-references
CAS: 35189-28-7
PubChem: 47206928
ChEBI: 50815
LigandBox: D05209
J-GLOBAL: J76.211C
